Curated chemical-gene interactions, Comparative Toxicogenomics Database
Organism: Oncorhynchus mykiss

The compound results in increased expression of mRNA:
- ACTA1, ACTG1, APCS, APOA4, ARF4, ARPC2, ATP6, COX3, DKC1, FN1, GSTP1, HBB, HLA-A, HSP27, HSP90AB1, HSP90B1, HSPA8, MAP2K5, MARCO, MLC2, MMP13, MMP9, MT1L, MYH1, ND2, ND4, NOS2, ST8SIA6, SULT1A1, TMSB4X (PMID 15963578)
- ANXA4, ANXA5, COX1, ENO, FABP6, GAPDH, GRAP2, MPC2, OX (PMID 15240111)

The compound results in decreased expression of mRNA:
- ABCB4, APOA4, B2M, BAG4, CAT, CYP2J2, CYP4F3, FABP6, FADS2, GAPDH, HBA, HBB, NDRG1, UNC13B (PMID 15963578)

Compound: Carbon Tetrachloride (MeSH D002251)
